Nhlrc1 (MGI:MGI:2145264)
Organism: Mus musculus
Type: Gene Ontology causal activity model

Annotated activities:
- Nhlrc1 acts causally upstream of or within glycogen metabolic process [PMID 23663739]
- Nhlrc1 acts causally upstream of or within macromolecule metabolic process [PMID 23663739]
- Nhlrc1 acts causally upstream of or within regulation of gene expression [PMID 24914213]
- Nhlrc1 acts causally upstream of or within glycogen biosynthetic process [PMID 28536304]
- Nhlrc1 acts causally upstream of or within autophagy [PMID 24914213]
- Nhlrc1 acts causally upstream of or within regulation of protein kinase activity [PMID 24914213]
- Nhlrc1 acts causally upstream of or within regulation of protein phosphorylation [PMID 24914213]
- Nhlrc1 acts causally upstream of or within positive regulation of protein ubiquitination [PMID 17908927]
- Nhlrc1 acts causally upstream of or within regulation of protein ubiquitination [PMID 26976331]
- Nhlrc1 acts causally upstream of or within regulation of protein localization to plasma membrane [PMID 26976331]
- Nhlrc1 acts causally upstream of or within response to endoplasmic reticulum stress [PMID 19529779]
- Nhlrc1 acts causally upstream of or within proteasome-mediated ubiquitin-dependent protein catabolic process [PMID 24914213]
- Nhlrc1 has protein binding; input Agl [PMID 17908927]
- Nhlrc1 has ubiquitin protein ligase activity; input Agl [PMID 17908927]
Other statements:
- Nhlrc1 (located in nucleus) [PMID 17908927]
- Nhlrc1 (located in perinuclear region of cytoplasm) [PMID 17908927]